Curated chemical-gene interactions, Comparative Toxicogenomics Database
Organism: Mus musculus

Interactions in context:
- [the compound metabolite co-treated with Genistein] results in increased expression of APOA1 mRNA (PMID 38115108)
- 24-diamino-5-phenylthiazole inhibits the reaction [[APOE gene mutant form results in increased susceptibility to Dietary Fats] which results in increased abundance of the compound] (PMID 32853627)
- [[Air Pollutants results in increased abundance of Particulate Matter] promotes the reaction [APOE protein affects the susceptibility to Dietary Fats]] which affects the abundance of the compound (PMID 34673409)
- [APOE gene mutant form affects the susceptibility to Folic Acid] which results in increased abundance of the compound (PMID 17118406)
- [APOE gene mutant form results in increased susceptibility to Dietary Fats] which results in increased abundance of the compound (PMID 32853627)
- [fexofenadine co-treated with Dietary Fats co-treated with APOE gene mutant form] results in increased abundance of the compound (PMID 25020133)
- N-butyloxycarbonyl-methionyl-aspartyl-glycyl-cysteinyl-glutamyl-leucine inhibits the reaction [[[Air Pollutants results in increased abundance of Particulate Matter] promotes the reaction [APOE protein affects the susceptibility to Dietary Fats]] which affects the abundance of the compound] (PMID 34673409)
- [the compound metabolite co-treated with Genistein] results in increased expression of LIPC mRNA (PMID 38115108)
- PPARGC1B results in increased abundance of the compound (PMID 17932310)
- SORT1 protein affects the abundance of the compound (PMID 24986865)

Effects on cell and tissue processes:
- [bisphenol A affects cholesterol homeostasis] which results in decreased abundance of the compound, in Serum (PMID 35341816)
- capsazepine inhibits the reaction [[Olanzapine results in decreased cholesterol homeostasis] which results in increased abundance of the compound], in Serum (PMID 32652086)
- [[Choline deficiency co-treated with Amino Acids co-treated with Dietary Fats] results in decreased cholesterol homeostasis] which affects the abundance of the compound, in Serum (PMID 32579995)
- [Dietary Fats results in decreased cholesterol homeostasis] which results in increased abundance of the compound, in Blood (PMID 30809151)
- [enilconazole results in decreased cholesterol homeostasis] which results in decreased abundance of the compound, in Serum (PMID 30853599)
- [Glyphosate results in decreased cholesterol homeostasis] which results in increased abundance of the compound, in Liver (PMID 31374489)
- [Glyphosate results in decreased cholesterol homeostasis] which results in increased abundance of the compound, in Serum (PMID 31374489)
- Metformin inhibits the reaction [[Olanzapine results in decreased cholesterol homeostasis] which results in increased abundance of the compound], in Serum (PMID 32652086)
- [MIR222 mRNA results in decreased cholesterol homeostasis] which results in increased abundance of the compound, in Blood (PMID 34862716)
- [Olanzapine results in decreased cholesterol homeostasis] which results in increased abundance of the compound, in Serum (PMID 32652086)
- [Particulate Matter results in decreased cholesterol homeostasis] which results in increased abundance of the compound, in Blood (PMID 27128347)
- [1,3-dichloro-2-propanol affects cholesterol metabolic process] which results in increased abundance of the compound, in Serum (PMID 30092300)
- [2,3,5-trichloro-6-phenyl-(1,4)benzoquinone promotes the reaction [[APOE protein affects the susceptibility to Dietary Fats] which affects cholesterol metabolic process]] which affects the abundance of the compound, in Aorta (PMID 35349355)
- [4-hydroxyphenyl 4-isopropoxyphenylsulfone affects cholesterol metabolic process] which results in increased abundance of the compound, in Serum (PMID 39298647)
- [Acrylamide affects cholesterol metabolic process] which results in increased abundance of the compound, in Serum (PMID 34896238)
- Acrylamide inhibits the reaction [[Streptozocin affects cholesterol metabolic process] which results in increased abundance of the compound], in Serum (PMID 34896238)
- [APOE protein affects cholesterol metabolic process] which results in increased abundance of the compound, in Serum (PMID 34670124)
- [[APOE protein affects the susceptibility to Dietary Fats] which affects cholesterol metabolic process] which affects the abundance of the compound, in Serum (PMID 34426332, 38237221)
- [[APOE protein affects the susceptibility to Dietary Fats] which affects cholesterol metabolic process] which affects the abundance of the compound analog, in Serum (PMID 38237221)
- [A protein affects cholesterol metabolic process] which results in increased abundance of the compound, in Serum (PMID 37769864)
- [astaxanthine affects cholesterol metabolic process] which results in decreased abundance of the compound, in Serum (PMID 33132140)
- Atorvastatin inhibits the reaction [[[Methionine deficiency co-treated with Choline deficiency] affects cholesterol metabolic process] which results in decreased abundance of the compound], in Serum (PMID 37023836)
- [bisphenol A affects cholesterol metabolic process] which results in increased abundance of the compound, in Serum (PMID 37701206)
- [bisphenol F affects cholesterol metabolic process] which results in increased abundance of the compound, in Serum (PMID 38685157)
- CAV1 protein affects the reaction [[2,3,5-trichloro-6-phenyl-(1,4)benzoquinone promotes the reaction [[APOE protein affects the susceptibility to Dietary Fats] which affects cholesterol metabolic process]] which affects the abundance of the compound], in Aorta (PMID 35349355)
- celastrol inhibits the reaction [[Dietary Fats affects cholesterol metabolic process] which results in increased abundance of the compound], in Serum (PMID 35679966)
- Chenodeoxycholic Acid inhibits the reaction [[tris(chloroethyl)phosphate affects cholesterol metabolic process] which results in increased abundance of the compound], in Serum (PMID 35780845)
- Chenodeoxycholic Acid inhibits the reaction [[tris(chloroethyl)phosphate affects cholesterol metabolic process] which results in increased abundance of the compound], in Liver (PMID 35780845)
- Curcumin inhibits the reaction [[bisphenol A affects cholesterol metabolic process] which results in increased abundance of the compound], in Serum (PMID 37701206)
- [cyhalothrin affects cholesterol metabolic process] which results in decreased abundance of the compound, in Liver (PMID 36529352)
- [Dietary Fats affects cholesterol metabolic process] which results in increased abundance of the compound, in Serum (PMID 34426332, 35679966, 36592823)
- [Dietary Fats affects cholesterol metabolic process] which results in increased abundance of the compound, in Plasma (PMID 32745781, 33421258, 34902249)
- [Dietary Fats affects cholesterol metabolic process] which results in increased abundance of the compound, in Liver (PMID 36592823)
- [[Dietary Fats co-treated with 2-chloro-N-(4-chlorobiphenyl-2-yl)nicotinamide co-treated with Captan co-treated with Chlorpyrifos co-treated with thiacloprid co-treated with Thiophanate co-treated with Ziram] affects cholesterol metabolic process] which results in increased abundance of the compound, in Plasma (PMID 32745781)
- [[Dietary Fats co-treated with endosulfan sulfate] affects cholesterol metabolic process] which results in increased abundance of the compound, in Serum (PMID 33070067)
- [[Dietary Fats co-treated with Streptozocin] affects cholesterol metabolic process] which results in increased abundance of the compound, in Serum (PMID 33359794)
- [[Dietary Sucrose co-treated with Dietary Fats] results in increased cholesterol metabolic process] which results in increased abundance of the compound, in Serum (PMID 39084266)
- [Diethylhexyl Phthalate affects cholesterol metabolic process] which results in increased abundance of the compound, in Serum (PMID 33484791)
- Diethylhexyl Phthalate promotes the reaction [[[Streptozocin co-treated with Dietary Fats] affects cholesterol metabolic process] which results in increased abundance of the compound], in Serum (PMID 33484791)
- Emodin inhibits the reaction [[[Methionine deficiency co-treated with Choline deficiency] affects cholesterol metabolic process] which results in decreased abundance of the compound], in Serum (PMID 37023836)
- epigallocatechin gallate inhibits the reaction [[1,3-dichloro-2-propanol affects cholesterol metabolic process] which results in increased abundance of the compound], in Serum (PMID 30092300)
- [Estradiol affects cholesterol metabolic process] which results in increased abundance of the compound, in Serum (PMID 39298647)
- evodiamine inhibits the reaction [[Dietary Fats affects cholesterol metabolic process] which results in increased abundance of the compound], in Plasma (PMID 34902249)
- Fenofibrate inhibits the reaction [[tyloxapol affects cholesterol metabolic process] which results in increased abundance of the compound], in Serum (PMID 37076581)
- ferulic acid inhibits the reaction [[tyloxapol affects cholesterol metabolic process] which results in increased abundance of the compound], in Serum (PMID 37076581)
- ginsenoside Rg3 inhibits the reaction [[[Streptozocin co-treated with Dietary Fats] affects cholesterol metabolic process] which results in increased abundance of the compound], in Serum (PMID 39579577)
- ginsenoside Rh4 inhibits the reaction [[[Dietary Fats co-treated with Streptozocin] affects cholesterol metabolic process] which results in increased abundance of the compound], in Serum (PMID 33359794)
- GJA1 protein affects the reaction [[Nicotine affects cholesterol metabolic process] which results in increased abundance of the compound], in Serum (PMID 36720419)
- [imidacloprid affects cholesterol metabolic process] which results in decreased abundance of the compound, in Serum (PMID 31780179)
- [LEP protein affects cholesterol metabolic process] which affects the abundance of the compound, in Serum (PMID 39265716)
- [LEPR protein affects cholesterol metabolic process] which affects the abundance of the compound, in Serum (PMID 39265716)
- [LEPR protein affects cholesterol metabolic process] which affects the expression of the compound, in Serum (PMID 36880193)
- [Mercuric Chloride affects cholesterol metabolic process] which results in increased abundance of the compound, in Liver (PMID 37172713)
- Metformin inhibits the reaction [[Dietary Fats affects cholesterol metabolic process] which results in increased abundance of the compound], in Serum (PMID 36592823)
- Metformin inhibits the reaction [[Dietary Fats affects cholesterol metabolic process] which results in increased abundance of the compound], in Liver (PMID 36592823)
- Metformin inhibits the reaction [[[Streptozocin co-treated with Dietary Fats] affects cholesterol metabolic process] which results in increased abundance of the compound], in Serum (PMID 37337224)
- [[Methionine deficiency co-treated with Choline deficiency] affects cholesterol metabolic process] which results in decreased abundance of the compound, in Serum (PMID 37023836)
- [Methylcholanthrene affects cholesterol metabolic process] which results in decreased abundance of the compound, in Serum (PMID 35487396)
- morroniside inhibits the reaction [[A protein affects cholesterol metabolic process] which results in increased abundance of the compound], in Serum (PMID 37769864)
- naringenin inhibits the reaction [[tyloxapol affects cholesterol metabolic process] which results in increased abundance of the compound], in Serum (PMID 37076581)
- [Nicotine affects cholesterol metabolic process] which results in increased abundance of the compound, in Serum (PMID 36720419)
- [nuciferine affects cholesterol metabolic process] which results in decreased abundance of the compound, in Serum (PMID 35565866)
- propamocarb affects the reaction [[[APOE protein affects the susceptibility to Dietary Fats] which affects cholesterol metabolic process] which affects the abundance of the compound], in Serum (PMID 34426332)
- propamocarb affects the reaction [[Dietary Fats affects cholesterol metabolic process] which results in increased abundance of the compound], in Serum (PMID 34426332)
- qidan inhibits the reaction [[Dietary Fats affects cholesterol metabolic process] which results in increased abundance of the compound], in Serum (PMID 36592823)
- qidan inhibits the reaction [[Dietary Fats affects cholesterol metabolic process] which results in increased abundance of the compound], in Liver (PMID 36592823)
- rhein inhibits the reaction [[[Methionine deficiency co-treated with Choline deficiency] affects cholesterol metabolic process] which results in decreased abundance of the compound], in Serum (PMID 37023836)
- scutellarin inhibits the reaction [[[Streptozocin co-treated with Dietary Fats] affects cholesterol metabolic process] which results in increased abundance of the compound], in Serum (PMID 34610774)
- [Silicon affects cholesterol metabolic process] which results in increased abundance of the compound, in Serum (PMID 34252510)
- SR 48692 affects the reaction [[Dietary Fats affects cholesterol metabolic process] which results in increased abundance of the compound], in Plasma (PMID 37952698)
- [Streptozocin affects cholesterol metabolic process] which results in increased abundance of the compound, in Serum (PMID 34896238)
- [[Streptozocin co-treated with Dietary Fats] affects cholesterol metabolic process] which results in increased abundance of the compound, in Serum (PMID 33484791, 34610774, 37337224)
- [[Streptozocin co-treated with Dietary Fats co-treated with omaveloxolone] affects cholesterol metabolic process] which results in increased abundance of the compound, in Serum (PMID 32410268)
- [[Streptozocin co-treated with Dietary Fats co-treated with omaveloxolone analog] affects cholesterol metabolic process] which results in increased abundance of the compound, in Serum (PMID 32410268)
- swietenine affects the reaction [[LEPR protein affects cholesterol metabolic process] which affects the expression of the compound], in Serum (PMID 36880193)
- Thioctic Acid promotes the reaction [[Silicon affects cholesterol metabolic process] which results in increased abundance of the compound], in Serum (PMID 34252510)
- trelagliptin inhibits the reaction [[Dietary Fats affects cholesterol metabolic process] which results in decreased abundance of the compound], in Plasma (PMID 33421258)
- [tris(chloroethyl)phosphate affects cholesterol metabolic process] which results in increased abundance of the compound, in Serum (PMID 35780845)
- [tris(chloroethyl)phosphate affects cholesterol metabolic process] which results in increased abundance of the compound, in Liver (PMID 35780845)
- [tyloxapol affects cholesterol metabolic process] which results in increased abundance of the compound, in Serum (PMID 37076581)
- [Dietary Fats affects cholesterol transport] which results in increased abundance of the compound, in Serum (PMID 35390440)
- tectorigenin inhibits the reaction [[Dietary Fats affects cholesterol transport] which results in increased abundance of the compound], in Serum (PMID 35390440)
- the compound results in increased entry of bacterium into host cell, in Bone Marrow, Macrophages, Cells, Cultured (PMID 12183525)
- HL 004 promotes the reaction [the compound results in increased entry of bacterium into host cell], in Bone Marrow, Macrophages, Cells, Cultured (PMID 12183525)
- Ketoconazole inhibits the reaction [the compound results in increased entry of bacterium into host cell], in Bone Marrow, Macrophages, Cells, Cultured (PMID 12183525)
- [4-(2-(2-chloro-4-((5-cyclopropyl-3-(2,6-dichlorophenyl)-4-isoxazolyl)methoxy)phenyl)cyclopropyl)benzoic acid results in increased lipid homeostasis] which results in decreased abundance of the compound, in Plasma (PMID 22918042)
- 4-(4-(3-adamantan-1-ylureido)cyclohexyloxy)benzoic acid inhibits the reaction [[Dietary Fats results in decreased lipid homeostasis] which results in increased abundance of the compound], in Adipose Tissue (PMID 25724490)
- 4-(4-(3-adamantan-1-ylureido)cyclohexyloxy)benzoic acid inhibits the reaction [[Dietary Fats results in decreased lipid homeostasis] which results in increased abundance of the compound], in Plasma (PMID 25724490)
- [4-(((6-((5-cyclopropyl-3-(2,6-dichlorophenyl)-4-isoxazolyl)methoxy)-2-(trifluoromethyl)-3-pyridinyl)methylamino)methyl)benzoic acid results in increased lipid homeostasis] which results in decreased abundance of the compound, in Plasma (PMID 22918042)
- [Dietary Fats results in decreased lipid homeostasis] which results in increased abundance of the compound, in Plasma (PMID 25724490)
- [Maneb results in decreased lipid homeostasis] which results in increased abundance of the compound, in Plasma (PMID 26210702)
- [WAY-362450 results in increased lipid homeostasis] which results in decreased abundance of the compound, in Plasma (PMID 22918042)
- [[[Microplastics results in increased abundance of [Polyvinyl Chloride co-treated with Polyethylene]] co-treated with [lead acetate results in increased abundance of Lead]] affects lipid metabolic process] which results in increased abundance of the compound, in Serum (PMID 38180308)
- [alisol B 23-acetate affects lipoprotein biosynthetic process] which results in decreased abundance of the compound, in Serum (PMID 35523117)
- [bisphenol A affects lipoprotein metabolic process] which results in increased abundance of the compound, in Serum (PMID 32540565)
- [alisol B 23-acetate results in increased negative regulation of cholesterol biosynthetic process] which results in decreased abundance of the compound, in Plasma (PMID 33234731)
- [alisol B 23-acetate results in decreased positive regulation of cholesterol biosynthetic process] which results in decreased abundance of the compound, in Liver, Blood (PMID 32739470)
- the compound inhibits the reaction [8-((4-chlorophenyl)thio)cyclic-3',5'-AMP results in increased positive regulation of lipid transport], in Macrophages, Cell Line (PMID 16415093)
- the compound inhibits the reaction [8-((4-chlorophenyl)thio)cyclic-3',5'-AMP results in increased positive regulation of lipid transport], in Macrophages, Peritoneal, Cells, Cultured (PMID 16415093)
- the compound inhibits the reaction [[8-((4-chlorophenyl)thio)cyclic-3',5'-AMP results in increased positive regulation of lipid transport] which results in increased export of Cholesterol], in Macrophages, Cell Line (PMID 16415093)
- the compound inhibits the reaction [[8-((4-chlorophenyl)thio)cyclic-3',5'-AMP results in increased positive regulation of lipid transport] which results in increased export of Cholesterol], in Macrophages, Peritoneal, Cells, Cultured (PMID 16415093)
- the compound inhibits the reaction [[8-((4-chlorophenyl)thio)cyclic-3',5'-AMP results in increased positive regulation of lipid transport] which results in increased export of Phospholipids], in Macrophages, Cell Line (PMID 16415093)
- 2-chloro-5-nitrobenzanilide inhibits the reaction [gypenoside LXXV affects the reaction [[LEPR gene mutant form affects regulation of cholesterol metabolic process] which results in increased abundance of the compound]], in Serum (PMID 35192202)
- [dicyclohexyl phthalate affects regulation of cholesterol metabolic process] which results in increased abundance of the compound, in Plasma (PMID 34851150)
- gypenoside LXXV affects the reaction [[LEPR gene mutant form affects regulation of cholesterol metabolic process] which results in increased abundance of the compound], in Serum (PMID 35192202)

Compound: Cholesterol, LDL (MeSH D008078)
